# Cannabicyclohexanol
KEGG compound C22751
Also called: 2-[(1R,3S)-3-Hydroxycyclohexyl]-5-(2-methylnonan-2-yl)phenol

[Properties]
  Formula: C22H36O2
  Exact mass: 332.2715
  Mol weight: 332.52

[Classification]
  Narcotics and psychotropics in Japan [br08308.html] > Narcotics by Cabinet Order Article 1 (163 substances)

[Cross-references]
  CAS: 70434-92-3
  PubChem: 497620106
